# ZXDA
Organism: Homo sapiens
Identifier: P98168
Protein name: Zinc finger X-linked protein ZXDA

Regulation collected from pathway and interaction resources:
- AR (Androgen receptor) regulates transcription of ZXDA [HTRIdb; PMID 20610535]

Intercellular roles and location: intracellular, transmembrane